(4S)-beta-phellandrene synthase (geranyl-diphosphate-cyclizing)
EC 4.2.3.52
Class: Lyases > Carbon-oxygen lyases > Acting on phosphates
Systematic name: geranyl-diphosphate diphosphate-lyase [cyclizing; (4S)-beta-phellandrene-forming]
Also called: phellandrene synthase; (-)-beta-phellandrene synthase; (-)-(4S)-beta-phellandrene synthase

## Reaction
  geranyl diphosphate = (4S)-beta-phellandrene + diphosphate

## Substrates
  geranyl diphosphate

## Products
  (4S)-beta-phellandrene; diphosphate

## Comment
  Requires Mn2+. Mg2+ is not effective [1]. Some (-)-alpha-phellandrene is also formed [3]. The reaction involves a 1,3-hydride shift [4].

## Orthologs
  (4S)-beta-phellandrene synthase (geranyl-diphosphate-cyclizing) (AG8, K22053)

## History
  EC 4.2.3.52 created 2010

## References
  Savage TJ et al. Monoterpene synthases of Pinus contorta and related conifers. A new class of terpenoid cyclase. J Biol Chem 269:4012-20 (1994) PMID:8307957
  Bohlmann J et al. cDNA cloning, characterization, and functional expression of four new monoterpene synthase members of the Tpsd gene family from grand fir (Abies grandis). Arch Biochem Biophys 368:232-43 (1999) PMID:10441373
  Wagschal K et al. Isotopically sensitive branching as a tool for evaluating multiple product formation by monoterpene cyclases. Tetrahedron 31:5933-5944 (1991)
  LaFever RE and Croteau R. Hydride shifts in the biosynthesis of the p-menthane monoterpenes alpha-terpinene, gamma-terpinene, and beta-phellandrene. Arch Biochem Biophys 301:361-6 (1993) PMID:8460944
